Pathway figure: Metabolism of NAD+ with membranes from lung or after incubation of ASM cells
Paper: Novel Pathway of Adenosine Generation in the Lungs from NAD+: Relevance to Allergic Airway Disease. Richard Graeff, et al. Molecules. 2020 Nov;25(21):4966. PMC7663290, Figure 12
Candidate Homo sapiens genes, from OCR of the figure and alias matching: POMC, CD38, NT5E, MFAP1, ADO, LOX

Caption: Metabolism of NAD+ with membranes from lung or after incubation of ASM cells. NAD+ is converted to ADPR by CD38. In the absence of CD38, NAD+ is metabolized to AMP by a pyrophosphatase activity such as CD203a. ADPR is also converted to AMP by CD203a. The conversion of NAD+ or ADPR to AMP is much slower than that of NAD+ to ADPR by CD38. Once AMP is formed, it is rapidly converted to adenosine (ADO) by CD73. Based on results of cells in culture and incubations of membranes with various substrates, the rate limiting step of these reactions is at the CD203a step. Formed adenosine can be recycled intracellularly to the ATP pool or be metabolized to uric acid (UA). Chemical structures are shown.
